Caption: The main stages of atherogenic damage of the vascular wall during oxidative and carbonyl stress in atherogenesis and diabetogenesis and the development of endothelial dysfunction under the action of dicarbonyl-modified LDL (based on literature and own data). Red lines and rectangles highlight the metabolic reactions and processes whose existence was experimentally confirmed by the authors of this review. Numbers denote: 1. Pathways of secondary development of oxidative stress in diabetes associated with increased free-radical mechanism of endotheliocyte membrane damage and development of endothelial dysfunction lipoperoxidation in atherogenesis [,]; 2. An alternative pathway of oxidative stress development in diabetes associated with the formation of superoxide anion radical and other ROS during the reaction of amino-containing compounds with methylglyoxal (Maillard reaction) []; 3. Non-enzymatic formation of methylglyoxal when glucose derivatives are attacked by alkoxyl lipid radicals []; 4. Chemical modification of LDL, involving various natural dicarbonyls: MDA, glyoxal, and methylglyoxal [,,,]; 5. Foam cell formation and preaterosclerotic (lipoidosis) damage of the vascular wall under the action of dicarbonyl-modified LDL []; 6. Expression of LOX-1 on endotheliocyte membranes under the action of dicarbonyl-modified LDL []; 7. Expression of NADPH-oxidase in endotheliocytes during the accumulation of dicarbonyl-modified LDL and under generation of superoxide anion radical by this enzyme system []; 8. Stimulation of endotheliocyte apoptosis by superoxide anion radical and other ROS generated by NADPH-oxidase [,,,]; 9. Glycocalyx degradation under the action of superoxide anion radical and other ROS [,,,,]; 10. Free-radical mechanism of endotheliocyte membrane damage and development of endothelial dysfunction [,,,,].
Paper: Dicarbonyl-Dependent Modification of LDL as a Key Factor of Endothelial Dysfunction and Atherosclerotic Vascular Wall Damage. Vadim Z. Lankin, et al. Antioxidants (Basel). 2022 Aug;11(8):1565. PMC9405452, F1
Pathway figure: Dicarbonyl-Dependent Modification of LDL as a Key Factor of Endothelial Dysfunction and Atherosclerotic Vascular Wall Damage
